helichrysetin
Homo sapiens, Comparative Toxicogenomics Database, MeSH C061023

Effects on cell and tissue processes:
- helichrysetin results in increased cell death, in Hepatic Stellate Cells, Cell Line, Transformed (PMID 26201061)
- helichrysetin results in decreased cell population proliferation, in Hepatic Stellate Cells, Cell Line, Transformed (PMID 26201061)
- helichrysetin results in increased release of cytochrome c from mitochondria, in Hepatic Stellate Cells, Cell Line, Transformed (PMID 26201061)
